SOX10: pathway-derived functional interactions
Reactome functional interaction network. Organism: Homo sapiens.

SOX10 acts on and is inhibited (-) by [activation, inhibition] ALX3, FOXD3, SOX2.
SOX10 is acted on by [catalysis] MAPK1.
SOX10 is functionally linked, without direction, to [same complex, same reaction, shared input] CREB1, CTNNB1, LEF1, MITF.
SOX10 is functionally linked, without direction, to [same complex, shared input] EGR2, HDAC2, NAB1, NAB2, POU3F1, POU3F2, SMARCA4, TEAD1, WWTR1, YAP1.
SOX10 is functionally linked, without direction, to [same reaction] ADGRG6, ADGRV1, EDN1, EDN3, EDNRB.
SOX10 is inhibited by (-) [inhibition, same complex, shared input] PAX3.